Caption: (A) Metabolic pathway enrichment analysis of the differential metabolites in the control and CGA-treated groups. (B) Molecular docking analysis of CGA and key enzymes involved in biofilm formation
Paper: Chlorogenic Acid: A Promising Strategy for Milk Preservation by Inhibiting Staphylococcus aureus Growth and Biofilm Formation. Xiaoyan Yu, et al. Foods. 2024 Dec;13(24). PMC11675857, F4
Pathway figure: Metabolic pathway enrichment analysis of the differential metabolites in the control and CGA-treated groups
